Organism: Pseudomonas aeruginosa PAO1
Location: Outer Membrane Vesicle
General function: pathogenesis, cell motility
Specific function: aminopeptidase activity, autotransporter activity

## Gene Ontology
Component: outer membrane
Function: aminopeptidase activity; autotransporter activity
Process: pathogenesis; cell motility

Protein: arginine-specific autotransporter of Pseudomonas aeruginosa, AaaA (aaaA, PA0328)